Pathway: thiamine diphosphate biosynthesis
Organism: Vibrio cholerae serotype O1 (strain M66-2)

Class: Cofactor biosynthesis

Member: Phosphomethylpyrimidine synthase, gene thiC (VCM66_0061), UniProt C3LPQ3, EC 4.1.99.17
  5-amino-1-(5-phospho-beta-D-ribosyl)imidazole + S-adenosyl-L-methionine = 4-amino-2-methyl-5-(phosphooxymethyl)pyrimidine + CO + 5'-deoxyadenosine + formate + L-methionine + 3 H(+) [RHEA:24840]
  Cofactors: [4Fe-4S] cluster
  Function: Catalyzes the synthesis of the hydroxymethylpyrimidine phosphate (HMP-P) moiety of thiamine from aminoimidazole ribotide (AIR) in a radical S-adenosyl-L-methionine (SAM)-dependent reaction.
  Evidence for the pathway: by sequence model
Member: Thiazole synthase, gene thiG (VCM66_0065), UniProt C3LPQ7, EC 2.8.1.10
  [ThiS sulfur-carrier protein]-C-terminal-Gly-aminoethanethioate + 2-iminoacetate + 1-deoxy-D-xylulose 5-phosphate = [ThiS sulfur-carrier protein]-C-terminal Gly-Gly + 2-[(2R,5Z)-2-carboxy-4-methylthiazol-5(2H)-ylidene]ethyl phosphate + 2 H2O + H(+) [RHEA:26297]
  Location: Cytoplasm
  Evidence for the pathway: by sequence model
